Data on one enzyme class from the literature (BRENDA) (part 5 of 12)
Source tissue in Rattus norvegicus: liver [Kim 2002, Shigemura 1993, Radeke 2007]; skeletal muscle [Lambert 2004a, Lambert 2004b, Lambert 2008]; N-27 cell [Schilling 2005]; heart [Gostimskaya 2006, Matsuzaki 2007, Sgobbo 2007]; embryo [Sgobbo 2007]; H9c2 cell [Sgobbo 2007]; cerebral cortex [Folbergrova 2007]; kidney [Radeke 2007]; myocardium [Radeke 2007]; substantia nigra [Calabrese 2007]; cerebellar granule neuron [Yadava 2007, Alvira 2007]; brain [Munoz 2008]
Subunits in Rattus norvegicus: x * 57000, SDS-PAGE [Kim 2002]; x * 8148 (subunit NDUFA1) + x * 10845 (subunit NDUFA2) + x * 11482 (subunit NDUFA3) + x * 13412 (subunit NDUFA5) + x * 15224 (subunit NDUFA6) + x * 12500 (subunit NDUFA7) + x * 21966 (subunit NDUFA8) + x * 38872 (subunit NDUFA9) + x * 36843 (subunit NDUFA10) + x * 10124 (subunit NDUFAB1) + x * 8454 (subunit NDUFB2) + x * 11267 (subunit NDUFB3) + x * 15064 (subunit NDUFB4) + x * 16870 (subunit NDUFB5) + x * 15638 (subunit NDUFB6) + x * 16568 (subunit NDUFB7) + x * 18851 (subunit NDUFB8) + x * 21396 (subunit NDUFB9) + x * 20859 (subunit NDUFB10) + x * 14359 (subunit NDUFC2) + x * 76860 (subunit NDUFS1) + x * 49244 (subunit NDUFS2) + x * 26452 (subunit NDUFS3) + x * 15215 (subunit NDUFS4) + x * 12700 (subunit NDUFS5) + x * 10598 (subunit NDUFS6) + x * 20248 (subunit NDUFS7) + x * 20406 (subunit NDUFS8) + x * 48583 (subunit NDUFV1) + x * 23933 (subunit NDUFV2) + x * 8238 (subunit NDUFV3) + x * 36133 (subunit ND 1) + x * 38653 (subunit ND 2) + x * 13071 (subunit ND3) + x * 51783 (subunit ND 4) + x * 68618 (subunit ND 5) + x * 18923 (subunit ND 6) + x * 10659 (subunit ND 4L) + x * 16777 (subunit B16.6) + x * 14854 (subunit B14.7) + x * 17334 (subunit B17.2) + x * 14384 (subunit ESSS), calculation from nucleotide sequence [Schilling 2005]
Molecular weight in Rattus norvegicus: 57000 Da (x * 57000, SDS-PAGE) [Kim 2002]; 8148 Da (x * 8148 (subunit NDUFA1) + x * 10845 (subunit NDUFA2) + x * 11482 (subunit NDUFA3) + x * 13412 (subunit NDUFA5) + x * 15224 (subunit NDUFA6) + x * 12500 (subunit NDUFA7) + x * 21966 (subunit NDUFA8) + x * 38872 (subunit NDUFA9) + x * 36843 (subunit NDUFA10) + x * 10124 (subunit NDUFAB1) + x * 8454 (subunit NDUFB2) + x * 11267 (subunit NDUFB3) + x * 15064 (subunit NDUFB4) + x * 16870 (subunit NDUFB5) + x * 15638 (subunit NDUFB6) + x * 16568 (subunit NDUFB7) + x * 18851 (subunit NDUFB8) + x * 21396 (subunit NDUFB9) + x * 20859 (subunit NDUFB10) + x * 14359 (subunit NDUFC2) + x * 76860 (subunit NDUFS1) + x * 49244 (subunit NDUFS2) + x * 26452 (subunit NDUFS3) + x * 15215 (subunit NDUFS4) + x * 12700 (subunit NDUFS5) + x * 10598 (subunit NDUFS6) + x * 20248 (subunit NDUFS7) + x * 20406 (subunit NDUFS8) + x * 48583 (subunit NDUFV1) + x * 23933 (subunit NDUFV2) + x * 8238 (subunit NDUFV3) + x * 36133 (subunit ND 1) + x * 38653 (subunit ND 2) + x * 13071 (subunit ND3) + x * 51783 (subunit N) [Schilling 2005]; 8238 Da (x * 8148 (subunit NDUFA1) + x * 10845 (subunit NDUFA2) + x * 11482 (subunit NDUFA3) + x * 13412 (subunit NDUFA5) + x * 15224 (subunit NDUFA6) + x * 12500 (subunit NDUFA7) + x * 21966 (subunit NDUFA8) + x * 38872 (subunit NDUFA9) + x * 36843 (subunit NDUFA10) + x * 10124 (subunit NDUFAB1) + x * 8454 (subunit NDUFB2) + x * 11267 (subunit NDUFB3) + x * 15064 (subunit NDUFB4) + x * 16870 (subunit NDUFB5) + x * 15638 (subunit NDUFB6) + x * 16568 (subunit NDUFB7) + x * 18851 (subunit NDUFB8) + x * 21396 (subunit NDUFB9) + x * 20859 (subunit NDUFB10) + x * 14359 (subunit NDUFC2) + x * 76860 (subunit NDUFS1) + x * 49244 (subunit NDUFS2) + x * 26452 (subunit NDUFS3) + x * 15215 (subunit NDUFS4) + x * 12700 (subunit NDUFS5) + x * 10598 (subunit NDUFS6) + x * 20248 (subunit NDUFS7) + x * 20406 (subunit NDUFS8) + x * 48583 (subunit NDUFV1) + x * 23933 (subunit NDUFV2) + x * 8238 (subunit NDUFV3) + x * 36133 (subunit ND 1) + x * 38653 (subunit ND 2) + x * 13071 (subunit ND3) + x * 51783 (subunit N) [Schilling 2005]; 8454 Da (x * 8148 (subunit NDUFA1) + x * 10845 (subunit NDUFA2) + x * 11482 (subunit NDUFA3) + x * 13412 (subunit NDUFA5) + x * 15224 (subunit NDUFA6) + x * 12500 (subunit NDUFA7) + x * 21966 (subunit NDUFA8) + x * 38872 (subunit NDUFA9) + x * 36843 (subunit NDUFA10) + x * 10124 (subunit NDUFAB1) + x * 8454 (subunit NDUFB2) + x * 11267 (subunit NDUFB3) + x * 15064 (subunit NDUFB4) + x * 16870 (subunit NDUFB5) + x * 15638 (subunit NDUFB6) + x * 16568 (subunit NDUFB7) + x * 18851 (subunit NDUFB8) + x * 21396 (subunit NDUFB9) + x * 20859 (subunit NDUFB10) + x * 14359 (subunit NDUFC2) + x * 76860 (subunit NDUFS1) + x * 49244 (subunit NDUFS2) + x * 26452 (subunit NDUFS3) + x * 15215 (subunit NDUFS4) + x * 12700 (subunit NDUFS5) + x * 10598 (subunit NDUFS6) + x * 20248 (subunit NDUFS7) + x * 20406 (subunit NDUFS8) + x * 48583 (subunit NDUFV1) + x * 23933 (subunit NDUFV2) + x * 8238 (subunit NDUFV3) + x * 36133 (subunit ND 1) + x * 38653 (subunit ND 2) + x * 13071 (subunit ND3) + x * 51783 (subunit N) [Schilling 2005]
Molecular weight in Rattus norvegicus: 10124 Da (x * 8148 (subunit NDUFA1) + x * 10845 (subunit NDUFA2) + x * 11482 (subunit NDUFA3) + x * 13412 (subunit NDUFA5) + x * 15224 (subunit NDUFA6) + x * 12500 (subunit NDUFA7) + x * 21966 (subunit NDUFA8) + x * 38872 (subunit NDUFA9) + x * 36843 (subunit NDUFA10) + x * 10124 (subunit NDUFAB1) + x * 8454 (subunit NDUFB2) + x * 11267 (subunit NDUFB3) + x * 15064 (subunit NDUFB4) + x * 16870 (subunit NDUFB5) + x * 15638 (subunit NDUFB6) + x * 16568 (subunit NDUFB7) + x * 18851 (subunit NDUFB8) + x * 21396 (subunit NDUFB9) + x * 20859 (subunit NDUFB10) + x * 14359 (subunit NDUFC2) + x * 76860 (subunit NDUFS1) + x * 49244 (subunit NDUFS2) + x * 26452 (subunit NDUFS3) + x * 15215 (subunit NDUFS4) + x * 12700 (subunit NDUFS5) + x * 10598 (subunit NDUFS6) + x * 20248 (subunit NDUFS7) + x * 20406 (subunit NDUFS8) + x * 48583 (subunit NDUFV1) + x * 23933 (subunit NDUFV2) + x * 8238 (subunit NDUFV3) + x * 36133 (subunit ND 1) + x * 38653 (subunit ND 2) + x * 13071 (subunit ND3) + x * 51783 (subunit N) [Schilling 2005]; 10598 Da (x * 8148 (subunit NDUFA1) + x * 10845 (subunit NDUFA2) + x * 11482 (subunit NDUFA3) + x * 13412 (subunit NDUFA5) + x * 15224 (subunit NDUFA6) + x * 12500 (subunit NDUFA7) + x * 21966 (subunit NDUFA8) + x * 38872 (subunit NDUFA9) + x * 36843 (subunit NDUFA10) + x * 10124 (subunit NDUFAB1) + x * 8454 (subunit NDUFB2) + x * 11267 (subunit NDUFB3) + x * 15064 (subunit NDUFB4) + x * 16870 (subunit NDUFB5) + x * 15638 (subunit NDUFB6) + x * 16568 (subunit NDUFB7) + x * 18851 (subunit NDUFB8) + x * 21396 (subunit NDUFB9) + x * 20859 (subunit NDUFB10) + x * 14359 (subunit NDUFC2) + x * 76860 (subunit NDUFS1) + x * 49244 (subunit NDUFS2) + x * 26452 (subunit NDUFS3) + x * 15215 (subunit NDUFS4) + x * 12700 (subunit NDUFS5) + x * 10598 (subunit NDUFS6) + x * 20248 (subunit NDUFS7) + x * 20406 (subunit NDUFS8) + x * 48583 (subunit NDUFV1) + x * 23933 (subunit NDUFV2) + x * 8238 (subunit NDUFV3) + x * 36133 (subunit ND 1) + x * 38653 (subunit ND 2) + x * 13071 (subunit ND3) + x * 51783 (subunit N) [Schilling 2005]; 10845 Da (x * 8148 (subunit NDUFA1) + x * 10845 (subunit NDUFA2) + x * 11482 (subunit NDUFA3) + x * 13412 (subunit NDUFA5) + x * 15224 (subunit NDUFA6) + x * 12500 (subunit NDUFA7) + x * 21966 (subunit NDUFA8) + x * 38872 (subunit NDUFA9) + x * 36843 (subunit NDUFA10) + x * 10124 (subunit NDUFAB1) + x * 8454 (subunit NDUFB2) + x * 11267 (subunit NDUFB3) + x * 15064 (subunit NDUFB4) + x * 16870 (subunit NDUFB5) + x * 15638 (subunit NDUFB6) + x * 16568 (subunit NDUFB7) + x * 18851 (subunit NDUFB8) + x * 21396 (subunit NDUFB9) + x * 20859 (subunit NDUFB10) + x * 14359 (subunit NDUFC2) + x * 76860 (subunit NDUFS1) + x * 49244 (subunit NDUFS2) + x * 26452 (subunit NDUFS3) + x * 15215 (subunit NDUFS4) + x * 12700 (subunit NDUFS5) + x * 10598 (subunit NDUFS6) + x * 20248 (subunit NDUFS7) + x * 20406 (subunit NDUFS8) + x * 48583 (subunit NDUFV1) + x * 23933 (subunit NDUFV2) + x * 8238 (subunit NDUFV3) + x * 36133 (subunit ND 1) + x * 38653 (subunit ND 2) + x * 13071 (subunit ND3) + x * 51783 (subunit N) [Schilling 2005]
Molecular weight in Rattus norvegicus: 11267 Da (x * 8148 (subunit NDUFA1) + x * 10845 (subunit NDUFA2) + x * 11482 (subunit NDUFA3) + x * 13412 (subunit NDUFA5) + x * 15224 (subunit NDUFA6) + x * 12500 (subunit NDUFA7) + x * 21966 (subunit NDUFA8) + x * 38872 (subunit NDUFA9) + x * 36843 (subunit NDUFA10) + x * 10124 (subunit NDUFAB1) + x * 8454 (subunit NDUFB2) + x * 11267 (subunit NDUFB3) + x * 15064 (subunit NDUFB4) + x * 16870 (subunit NDUFB5) + x * 15638 (subunit NDUFB6) + x * 16568 (subunit NDUFB7) + x * 18851 (subunit NDUFB8) + x * 21396 (subunit NDUFB9) + x * 20859 (subunit NDUFB10) + x * 14359 (subunit NDUFC2) + x * 76860 (subunit NDUFS1) + x * 49244 (subunit NDUFS2) + x * 26452 (subunit NDUFS3) + x * 15215 (subunit NDUFS4) + x * 12700 (subunit NDUFS5) + x * 10598 (subunit NDUFS6) + x * 20248 (subunit NDUFS7) + x * 20406 (subunit NDUFS8) + x * 48583 (subunit NDUFV1) + x * 23933 (subunit NDUFV2) + x * 8238 (subunit NDUFV3) + x * 36133 (subunit ND 1) + x * 38653 (subunit ND 2) + x * 13071 (subunit ND3) + x * 51783 (subunit N) [Schilling 2005]; 11482 Da (x * 8148 (subunit NDUFA1) + x * 10845 (subunit NDUFA2) + x * 11482 (subunit NDUFA3) + x * 13412 (subunit NDUFA5) + x * 15224 (subunit NDUFA6) + x * 12500 (subunit NDUFA7) + x * 21966 (subunit NDUFA8) + x * 38872 (subunit NDUFA9) + x * 36843 (subunit NDUFA10) + x * 10124 (subunit NDUFAB1) + x * 8454 (subunit NDUFB2) + x * 11267 (subunit NDUFB3) + x * 15064 (subunit NDUFB4) + x * 16870 (subunit NDUFB5) + x * 15638 (subunit NDUFB6) + x * 16568 (subunit NDUFB7) + x * 18851 (subunit NDUFB8) + x * 21396 (subunit NDUFB9) + x * 20859 (subunit NDUFB10) + x * 14359 (subunit NDUFC2) + x * 76860 (subunit NDUFS1) + x * 49244 (subunit NDUFS2) + x * 26452 (subunit NDUFS3) + x * 15215 (subunit NDUFS4) + x * 12700 (subunit NDUFS5) + x * 10598 (subunit NDUFS6) + x * 20248 (subunit NDUFS7) + x * 20406 (subunit NDUFS8) + x * 48583 (subunit NDUFV1) + x * 23933 (subunit NDUFV2) + x * 8238 (subunit NDUFV3) + x * 36133 (subunit ND 1) + x * 38653 (subunit ND 2) + x * 13071 (subunit ND3) + x * 51783 (subunit N) [Schilling 2005]; 12500 Da (x * 8148 (subunit NDUFA1) + x * 10845 (subunit NDUFA2) + x * 11482 (subunit NDUFA3) + x * 13412 (subunit NDUFA5) + x * 15224 (subunit NDUFA6) + x * 12500 (subunit NDUFA7) + x * 21966 (subunit NDUFA8) + x * 38872 (subunit NDUFA9) + x * 36843 (subunit NDUFA10) + x * 10124 (subunit NDUFAB1) + x * 8454 (subunit NDUFB2) + x * 11267 (subunit NDUFB3) + x * 15064 (subunit NDUFB4) + x * 16870 (subunit NDUFB5) + x * 15638 (subunit NDUFB6) + x * 16568 (subunit NDUFB7) + x * 18851 (subunit NDUFB8) + x * 21396 (subunit NDUFB9) + x * 20859 (subunit NDUFB10) + x * 14359 (subunit NDUFC2) + x * 76860 (subunit NDUFS1) + x * 49244 (subunit NDUFS2) + x * 26452 (subunit NDUFS3) + x * 15215 (subunit NDUFS4) + x * 12700 (subunit NDUFS5) + x * 10598 (subunit NDUFS6) + x * 20248 (subunit NDUFS7) + x * 20406 (subunit NDUFS8) + x * 48583 (subunit NDUFV1) + x * 23933 (subunit NDUFV2) + x * 8238 (subunit NDUFV3) + x * 36133 (subunit ND 1) + x * 38653 (subunit ND 2) + x * 13071 (subunit ND3) + x * 51783 (subunit N) [Schilling 2005]
Molecular weight in Rattus norvegicus: 12700 Da (x * 8148 (subunit NDUFA1) + x * 10845 (subunit NDUFA2) + x * 11482 (subunit NDUFA3) + x * 13412 (subunit NDUFA5) + x * 15224 (subunit NDUFA6) + x * 12500 (subunit NDUFA7) + x * 21966 (subunit NDUFA8) + x * 38872 (subunit NDUFA9) + x * 36843 (subunit NDUFA10) + x * 10124 (subunit NDUFAB1) + x * 8454 (subunit NDUFB2) + x * 11267 (subunit NDUFB3) + x * 15064 (subunit NDUFB4) + x * 16870 (subunit NDUFB5) + x * 15638 (subunit NDUFB6) + x * 16568 (subunit NDUFB7) + x * 18851 (subunit NDUFB8) + x * 21396 (subunit NDUFB9) + x * 20859 (subunit NDUFB10) + x * 14359 (subunit NDUFC2) + x * 76860 (subunit NDUFS1) + x * 49244 (subunit NDUFS2) + x * 26452 (subunit NDUFS3) + x * 15215 (subunit NDUFS4) + x * 12700 (subunit NDUFS5) + x * 10598 (subunit NDUFS6) + x * 20248 (subunit NDUFS7) + x * 20406 (subunit NDUFS8) + x * 48583 (subunit NDUFV1) + x * 23933 (subunit NDUFV2) + x * 8238 (subunit NDUFV3) + x * 36133 (subunit ND 1) + x * 38653 (subunit ND 2) + x * 13071 (subunit ND3) + x * 51783 (subunit N) [Schilling 2005]; 13071 Da (x * 8148 (subunit NDUFA1) + x * 10845 (subunit NDUFA2) + x * 11482 (subunit NDUFA3) + x * 13412 (subunit NDUFA5) + x * 15224 (subunit NDUFA6) + x * 12500 (subunit NDUFA7) + x * 21966 (subunit NDUFA8) + x * 38872 (subunit NDUFA9) + x * 36843 (subunit NDUFA10) + x * 10124 (subunit NDUFAB1) + x * 8454 (subunit NDUFB2) + x * 11267 (subunit NDUFB3) + x * 15064 (subunit NDUFB4) + x * 16870 (subunit NDUFB5) + x * 15638 (subunit NDUFB6) + x * 16568 (subunit NDUFB7) + x * 18851 (subunit NDUFB8) + x * 21396 (subunit NDUFB9) + x * 20859 (subunit NDUFB10) + x * 14359 (subunit NDUFC2) + x * 76860 (subunit NDUFS1) + x * 49244 (subunit NDUFS2) + x * 26452 (subunit NDUFS3) + x * 15215 (subunit NDUFS4) + x * 12700 (subunit NDUFS5) + x * 10598 (subunit NDUFS6) + x * 20248 (subunit NDUFS7) + x * 20406 (subunit NDUFS8) + x * 48583 (subunit NDUFV1) + x * 23933 (subunit NDUFV2) + x * 8238 (subunit NDUFV3) + x * 36133 (subunit ND 1) + x * 38653 (subunit ND 2) + x * 13071 (subunit ND3) + x * 51783 (subunit N) [Schilling 2005]; 13412 Da (x * 8148 (subunit NDUFA1) + x * 10845 (subunit NDUFA2) + x * 11482 (subunit NDUFA3) + x * 13412 (subunit NDUFA5) + x * 15224 (subunit NDUFA6) + x * 12500 (subunit NDUFA7) + x * 21966 (subunit NDUFA8) + x * 38872 (subunit NDUFA9) + x * 36843 (subunit NDUFA10) + x * 10124 (subunit NDUFAB1) + x * 8454 (subunit NDUFB2) + x * 11267 (subunit NDUFB3) + x * 15064 (subunit NDUFB4) + x * 16870 (subunit NDUFB5) + x * 15638 (subunit NDUFB6) + x * 16568 (subunit NDUFB7) + x * 18851 (subunit NDUFB8) + x * 21396 (subunit NDUFB9) + x * 20859 (subunit NDUFB10) + x * 14359 (subunit NDUFC2) + x * 76860 (subunit NDUFS1) + x * 49244 (subunit NDUFS2) + x * 26452 (subunit NDUFS3) + x * 15215 (subunit NDUFS4) + x * 12700 (subunit NDUFS5) + x * 10598 (subunit NDUFS6) + x * 20248 (subunit NDUFS7) + x * 20406 (subunit NDUFS8) + x * 48583 (subunit NDUFV1) + x * 23933 (subunit NDUFV2) + x * 8238 (subunit NDUFV3) + x * 36133 (subunit ND 1) + x * 38653 (subunit ND 2) + x * 13071 (subunit ND3) + x * 51783 (subunit N) [Schilling 2005]
Molecular weight in Rattus norvegicus: 14359 Da (x * 8148 (subunit NDUFA1) + x * 10845 (subunit NDUFA2) + x * 11482 (subunit NDUFA3) + x * 13412 (subunit NDUFA5) + x * 15224 (subunit NDUFA6) + x * 12500 (subunit NDUFA7) + x * 21966 (subunit NDUFA8) + x * 38872 (subunit NDUFA9) + x * 36843 (subunit NDUFA10) + x * 10124 (subunit NDUFAB1) + x * 8454 (subunit NDUFB2) + x * 11267 (subunit NDUFB3) + x * 15064 (subunit NDUFB4) + x * 16870 (subunit NDUFB5) + x * 15638 (subunit NDUFB6) + x * 16568 (subunit NDUFB7) + x * 18851 (subunit NDUFB8) + x * 21396 (subunit NDUFB9) + x * 20859 (subunit NDUFB10) + x * 14359 (subunit NDUFC2) + x * 76860 (subunit NDUFS1) + x * 49244 (subunit NDUFS2) + x * 26452 (subunit NDUFS3) + x * 15215 (subunit NDUFS4) + x * 12700 (subunit NDUFS5) + x * 10598 (subunit NDUFS6) + x * 20248 (subunit NDUFS7) + x * 20406 (subunit NDUFS8) + x * 48583 (subunit NDUFV1) + x * 23933 (subunit NDUFV2) + x * 8238 (subunit NDUFV3) + x * 36133 (subunit ND 1) + x * 38653 (subunit ND 2) + x * 13071 (subunit ND3) + x * 51783 (subunit N) [Schilling 2005]; 15064 Da (x * 8148 (subunit NDUFA1) + x * 10845 (subunit NDUFA2) + x * 11482 (subunit NDUFA3) + x * 13412 (subunit NDUFA5) + x * 15224 (subunit NDUFA6) + x * 12500 (subunit NDUFA7) + x * 21966 (subunit NDUFA8) + x * 38872 (subunit NDUFA9) + x * 36843 (subunit NDUFA10) + x * 10124 (subunit NDUFAB1) + x * 8454 (subunit NDUFB2) + x * 11267 (subunit NDUFB3) + x * 15064 (subunit NDUFB4) + x * 16870 (subunit NDUFB5) + x * 15638 (subunit NDUFB6) + x * 16568 (subunit NDUFB7) + x * 18851 (subunit NDUFB8) + x * 21396 (subunit NDUFB9) + x * 20859 (subunit NDUFB10) + x * 14359 (subunit NDUFC2) + x * 76860 (subunit NDUFS1) + x * 49244 (subunit NDUFS2) + x * 26452 (subunit NDUFS3) + x * 15215 (subunit NDUFS4) + x * 12700 (subunit NDUFS5) + x * 10598 (subunit NDUFS6) + x * 20248 (subunit NDUFS7) + x * 20406 (subunit NDUFS8) + x * 48583 (subunit NDUFV1) + x * 23933 (subunit NDUFV2) + x * 8238 (subunit NDUFV3) + x * 36133 (subunit ND 1) + x * 38653 (subunit ND 2) + x * 13071 (subunit ND3) + x * 51783 (subunit N) [Schilling 2005]; 15215 Da (x * 8148 (subunit NDUFA1) + x * 10845 (subunit NDUFA2) + x * 11482 (subunit NDUFA3) + x * 13412 (subunit NDUFA5) + x * 15224 (subunit NDUFA6) + x * 12500 (subunit NDUFA7) + x * 21966 (subunit NDUFA8) + x * 38872 (subunit NDUFA9) + x * 36843 (subunit NDUFA10) + x * 10124 (subunit NDUFAB1) + x * 8454 (subunit NDUFB2) + x * 11267 (subunit NDUFB3) + x * 15064 (subunit NDUFB4) + x * 16870 (subunit NDUFB5) + x * 15638 (subunit NDUFB6) + x * 16568 (subunit NDUFB7) + x * 18851 (subunit NDUFB8) + x * 21396 (subunit NDUFB9) + x * 20859 (subunit NDUFB10) + x * 14359 (subunit NDUFC2) + x * 76860 (subunit NDUFS1) + x * 49244 (subunit NDUFS2) + x * 26452 (subunit NDUFS3) + x * 15215 (subunit NDUFS4) + x * 12700 (subunit NDUFS5) + x * 10598 (subunit NDUFS6) + x * 20248 (subunit NDUFS7) + x * 20406 (subunit NDUFS8) + x * 48583 (subunit NDUFV1) + x * 23933 (subunit NDUFV2) + x * 8238 (subunit NDUFV3) + x * 36133 (subunit ND 1) + x * 38653 (subunit ND 2) + x * 13071 (subunit ND3) + x * 51783 (subunit N) [Schilling 2005]
Molecular weight in Rattus norvegicus: 15224 Da (x * 8148 (subunit NDUFA1) + x * 10845 (subunit NDUFA2) + x * 11482 (subunit NDUFA3) + x * 13412 (subunit NDUFA5) + x * 15224 (subunit NDUFA6) + x * 12500 (subunit NDUFA7) + x * 21966 (subunit NDUFA8) + x * 38872 (subunit NDUFA9) + x * 36843 (subunit NDUFA10) + x * 10124 (subunit NDUFAB1) + x * 8454 (subunit NDUFB2) + x * 11267 (subunit NDUFB3) + x * 15064 (subunit NDUFB4) + x * 16870 (subunit NDUFB5) + x * 15638 (subunit NDUFB6) + x * 16568 (subunit NDUFB7) + x * 18851 (subunit NDUFB8) + x * 21396 (subunit NDUFB9) + x * 20859 (subunit NDUFB10) + x * 14359 (subunit NDUFC2) + x * 76860 (subunit NDUFS1) + x * 49244 (subunit NDUFS2) + x * 26452 (subunit NDUFS3) + x * 15215 (subunit NDUFS4) + x * 12700 (subunit NDUFS5) + x * 10598 (subunit NDUFS6) + x * 20248 (subunit NDUFS7) + x * 20406 (subunit NDUFS8) + x * 48583 (subunit NDUFV1) + x * 23933 (subunit NDUFV2) + x * 8238 (subunit NDUFV3) + x * 36133 (subunit ND 1) + x * 38653 (subunit ND 2) + x * 13071 (subunit ND3) + x * 51783 (subunit N) [Schilling 2005]; 15638 Da (x * 8148 (subunit NDUFA1) + x * 10845 (subunit NDUFA2) + x * 11482 (subunit NDUFA3) + x * 13412 (subunit NDUFA5) + x * 15224 (subunit NDUFA6) + x * 12500 (subunit NDUFA7) + x * 21966 (subunit NDUFA8) + x * 38872 (subunit NDUFA9) + x * 36843 (subunit NDUFA10) + x * 10124 (subunit NDUFAB1) + x * 8454 (subunit NDUFB2) + x * 11267 (subunit NDUFB3) + x * 15064 (subunit NDUFB4) + x * 16870 (subunit NDUFB5) + x * 15638 (subunit NDUFB6) + x * 16568 (subunit NDUFB7) + x * 18851 (subunit NDUFB8) + x * 21396 (subunit NDUFB9) + x * 20859 (subunit NDUFB10) + x * 14359 (subunit NDUFC2) + x * 76860 (subunit NDUFS1) + x * 49244 (subunit NDUFS2) + x * 26452 (subunit NDUFS3) + x * 15215 (subunit NDUFS4) + x * 12700 (subunit NDUFS5) + x * 10598 (subunit NDUFS6) + x * 20248 (subunit NDUFS7) + x * 20406 (subunit NDUFS8) + x * 48583 (subunit NDUFV1) + x * 23933 (subunit NDUFV2) + x * 8238 (subunit NDUFV3) + x * 36133 (subunit ND 1) + x * 38653 (subunit ND 2) + x * 13071 (subunit ND3) + x * 51783 (subunit N) [Schilling 2005]; 16568 Da (x * 8148 (subunit NDUFA1) + x * 10845 (subunit NDUFA2) + x * 11482 (subunit NDUFA3) + x * 13412 (subunit NDUFA5) + x * 15224 (subunit NDUFA6) + x * 12500 (subunit NDUFA7) + x * 21966 (subunit NDUFA8) + x * 38872 (subunit NDUFA9) + x * 36843 (subunit NDUFA10) + x * 10124 (subunit NDUFAB1) + x * 8454 (subunit NDUFB2) + x * 11267 (subunit NDUFB3) + x * 15064 (subunit NDUFB4) + x * 16870 (subunit NDUFB5) + x * 15638 (subunit NDUFB6) + x * 16568 (subunit NDUFB7) + x * 18851 (subunit NDUFB8) + x * 21396 (subunit NDUFB9) + x * 20859 (subunit NDUFB10) + x * 14359 (subunit NDUFC2) + x * 76860 (subunit NDUFS1) + x * 49244 (subunit NDUFS2) + x * 26452 (subunit NDUFS3) + x * 15215 (subunit NDUFS4) + x * 12700 (subunit NDUFS5) + x * 10598 (subunit NDUFS6) + x * 20248 (subunit NDUFS7) + x * 20406 (subunit NDUFS8) + x * 48583 (subunit NDUFV1) + x * 23933 (subunit NDUFV2) + x * 8238 (subunit NDUFV3) + x * 36133 (subunit ND 1) + x * 38653 (subunit ND 2) + x * 13071 (subunit ND3) + x * 51783 (subunit N) [Schilling 2005]
Molecular weight in Rattus norvegicus: 16870 Da (x * 8148 (subunit NDUFA1) + x * 10845 (subunit NDUFA2) + x * 11482 (subunit NDUFA3) + x * 13412 (subunit NDUFA5) + x * 15224 (subunit NDUFA6) + x * 12500 (subunit NDUFA7) + x * 21966 (subunit NDUFA8) + x * 38872 (subunit NDUFA9) + x * 36843 (subunit NDUFA10) + x * 10124 (subunit NDUFAB1) + x * 8454 (subunit NDUFB2) + x * 11267 (subunit NDUFB3) + x * 15064 (subunit NDUFB4) + x * 16870 (subunit NDUFB5) + x * 15638 (subunit NDUFB6) + x * 16568 (subunit NDUFB7) + x * 18851 (subunit NDUFB8) + x * 21396 (subunit NDUFB9) + x * 20859 (subunit NDUFB10) + x * 14359 (subunit NDUFC2) + x * 76860 (subunit NDUFS1) + x * 49244 (subunit NDUFS2) + x * 26452 (subunit NDUFS3) + x * 15215 (subunit NDUFS4) + x * 12700 (subunit NDUFS5) + x * 10598 (subunit NDUFS6) + x * 20248 (subunit NDUFS7) + x * 20406 (subunit NDUFS8) + x * 48583 (subunit NDUFV1) + x * 23933 (subunit NDUFV2) + x * 8238 (subunit NDUFV3) + x * 36133 (subunit ND 1) + x * 38653 (subunit ND 2) + x * 13071 (subunit ND3) + x * 51783 (subunit N) [Schilling 2005]; 18851 Da (x * 8148 (subunit NDUFA1) + x * 10845 (subunit NDUFA2) + x * 11482 (subunit NDUFA3) + x * 13412 (subunit NDUFA5) + x * 15224 (subunit NDUFA6) + x * 12500 (subunit NDUFA7) + x * 21966 (subunit NDUFA8) + x * 38872 (subunit NDUFA9) + x * 36843 (subunit NDUFA10) + x * 10124 (subunit NDUFAB1) + x * 8454 (subunit NDUFB2) + x * 11267 (subunit NDUFB3) + x * 15064 (subunit NDUFB4) + x * 16870 (subunit NDUFB5) + x * 15638 (subunit NDUFB6) + x * 16568 (subunit NDUFB7) + x * 18851 (subunit NDUFB8) + x * 21396 (subunit NDUFB9) + x * 20859 (subunit NDUFB10) + x * 14359 (subunit NDUFC2) + x * 76860 (subunit NDUFS1) + x * 49244 (subunit NDUFS2) + x * 26452 (subunit NDUFS3) + x * 15215 (subunit NDUFS4) + x * 12700 (subunit NDUFS5) + x * 10598 (subunit NDUFS6) + x * 20248 (subunit NDUFS7) + x * 20406 (subunit NDUFS8) + x * 48583 (subunit NDUFV1) + x * 23933 (subunit NDUFV2) + x * 8238 (subunit NDUFV3) + x * 36133 (subunit ND 1) + x * 38653 (subunit ND 2) + x * 13071 (subunit ND3) + x * 51783 (subunit N) [Schilling 2005]; 20248 Da (x * 8148 (subunit NDUFA1) + x * 10845 (subunit NDUFA2) + x * 11482 (subunit NDUFA3) + x * 13412 (subunit NDUFA5) + x * 15224 (subunit NDUFA6) + x * 12500 (subunit NDUFA7) + x * 21966 (subunit NDUFA8) + x * 38872 (subunit NDUFA9) + x * 36843 (subunit NDUFA10) + x * 10124 (subunit NDUFAB1) + x * 8454 (subunit NDUFB2) + x * 11267 (subunit NDUFB3) + x * 15064 (subunit NDUFB4) + x * 16870 (subunit NDUFB5) + x * 15638 (subunit NDUFB6) + x * 16568 (subunit NDUFB7) + x * 18851 (subunit NDUFB8) + x * 21396 (subunit NDUFB9) + x * 20859 (subunit NDUFB10) + x * 14359 (subunit NDUFC2) + x * 76860 (subunit NDUFS1) + x * 49244 (subunit NDUFS2) + x * 26452 (subunit NDUFS3) + x * 15215 (subunit NDUFS4) + x * 12700 (subunit NDUFS5) + x * 10598 (subunit NDUFS6) + x * 20248 (subunit NDUFS7) + x * 20406 (subunit NDUFS8) + x * 48583 (subunit NDUFV1) + x * 23933 (subunit NDUFV2) + x * 8238 (subunit NDUFV3) + x * 36133 (subunit ND 1) + x * 38653 (subunit ND 2) + x * 13071 (subunit ND3) + x * 51783 (subunit N) [Schilling 2005]
Molecular weight in Rattus norvegicus: 20406 Da (x * 8148 (subunit NDUFA1) + x * 10845 (subunit NDUFA2) + x * 11482 (subunit NDUFA3) + x * 13412 (subunit NDUFA5) + x * 15224 (subunit NDUFA6) + x * 12500 (subunit NDUFA7) + x * 21966 (subunit NDUFA8) + x * 38872 (subunit NDUFA9) + x * 36843 (subunit NDUFA10) + x * 10124 (subunit NDUFAB1) + x * 8454 (subunit NDUFB2) + x * 11267 (subunit NDUFB3) + x * 15064 (subunit NDUFB4) + x * 16870 (subunit NDUFB5) + x * 15638 (subunit NDUFB6) + x * 16568 (subunit NDUFB7) + x * 18851 (subunit NDUFB8) + x * 21396 (subunit NDUFB9) + x * 20859 (subunit NDUFB10) + x * 14359 (subunit NDUFC2) + x * 76860 (subunit NDUFS1) + x * 49244 (subunit NDUFS2) + x * 26452 (subunit NDUFS3) + x * 15215 (subunit NDUFS4) + x * 12700 (subunit NDUFS5) + x * 10598 (subunit NDUFS6) + x * 20248 (subunit NDUFS7) + x * 20406 (subunit NDUFS8) + x * 48583 (subunit NDUFV1) + x * 23933 (subunit NDUFV2) + x * 8238 (subunit NDUFV3) + x * 36133 (subunit ND 1) + x * 38653 (subunit ND 2) + x * 13071 (subunit ND3) + x * 51783 (subunit N) [Schilling 2005]; 20859 Da (x * 8148 (subunit NDUFA1) + x * 10845 (subunit NDUFA2) + x * 11482 (subunit NDUFA3) + x * 13412 (subunit NDUFA5) + x * 15224 (subunit NDUFA6) + x * 12500 (subunit NDUFA7) + x * 21966 (subunit NDUFA8) + x * 38872 (subunit NDUFA9) + x * 36843 (subunit NDUFA10) + x * 10124 (subunit NDUFAB1) + x * 8454 (subunit NDUFB2) + x * 11267 (subunit NDUFB3) + x * 15064 (subunit NDUFB4) + x * 16870 (subunit NDUFB5) + x * 15638 (subunit NDUFB6) + x * 16568 (subunit NDUFB7) + x * 18851 (subunit NDUFB8) + x * 21396 (subunit NDUFB9) + x * 20859 (subunit NDUFB10) + x * 14359 (subunit NDUFC2) + x * 76860 (subunit NDUFS1) + x * 49244 (subunit NDUFS2) + x * 26452 (subunit NDUFS3) + x * 15215 (subunit NDUFS4) + x * 12700 (subunit NDUFS5) + x * 10598 (subunit NDUFS6) + x * 20248 (subunit NDUFS7) + x * 20406 (subunit NDUFS8) + x * 48583 (subunit NDUFV1) + x * 23933 (subunit NDUFV2) + x * 8238 (subunit NDUFV3) + x * 36133 (subunit ND 1) + x * 38653 (subunit ND 2) + x * 13071 (subunit ND3) + x * 51783 (subunit N) [Schilling 2005]; 21396 Da (x * 8148 (subunit NDUFA1) + x * 10845 (subunit NDUFA2) + x * 11482 (subunit NDUFA3) + x * 13412 (subunit NDUFA5) + x * 15224 (subunit NDUFA6) + x * 12500 (subunit NDUFA7) + x * 21966 (subunit NDUFA8) + x * 38872 (subunit NDUFA9) + x * 36843 (subunit NDUFA10) + x * 10124 (subunit NDUFAB1) + x * 8454 (subunit NDUFB2) + x * 11267 (subunit NDUFB3) + x * 15064 (subunit NDUFB4) + x * 16870 (subunit NDUFB5) + x * 15638 (subunit NDUFB6) + x * 16568 (subunit NDUFB7) + x * 18851 (subunit NDUFB8) + x * 21396 (subunit NDUFB9) + x * 20859 (subunit NDUFB10) + x * 14359 (subunit NDUFC2) + x * 76860 (subunit NDUFS1) + x * 49244 (subunit NDUFS2) + x * 26452 (subunit NDUFS3) + x * 15215 (subunit NDUFS4) + x * 12700 (subunit NDUFS5) + x * 10598 (subunit NDUFS6) + x * 20248 (subunit NDUFS7) + x * 20406 (subunit NDUFS8) + x * 48583 (subunit NDUFV1) + x * 23933 (subunit NDUFV2) + x * 8238 (subunit NDUFV3) + x * 36133 (subunit ND 1) + x * 38653 (subunit ND 2) + x * 13071 (subunit ND3) + x * 51783 (subunit N) [Schilling 2005]
Molecular weight in Rattus norvegicus: 21966 Da (x * 8148 (subunit NDUFA1) + x * 10845 (subunit NDUFA2) + x * 11482 (subunit NDUFA3) + x * 13412 (subunit NDUFA5) + x * 15224 (subunit NDUFA6) + x * 12500 (subunit NDUFA7) + x * 21966 (subunit NDUFA8) + x * 38872 (subunit NDUFA9) + x * 36843 (subunit NDUFA10) + x * 10124 (subunit NDUFAB1) + x * 8454 (subunit NDUFB2) + x * 11267 (subunit NDUFB3) + x * 15064 (subunit NDUFB4) + x * 16870 (subunit NDUFB5) + x * 15638 (subunit NDUFB6) + x * 16568 (subunit NDUFB7) + x * 18851 (subunit NDUFB8) + x * 21396 (subunit NDUFB9) + x * 20859 (subunit NDUFB10) + x * 14359 (subunit NDUFC2) + x * 76860 (subunit NDUFS1) + x * 49244 (subunit NDUFS2) + x * 26452 (subunit NDUFS3) + x * 15215 (subunit NDUFS4) + x * 12700 (subunit NDUFS5) + x * 10598 (subunit NDUFS6) + x * 20248 (subunit NDUFS7) + x * 20406 (subunit NDUFS8) + x * 48583 (subunit NDUFV1) + x * 23933 (subunit NDUFV2) + x * 8238 (subunit NDUFV3) + x * 36133 (subunit ND 1) + x * 38653 (subunit ND 2) + x * 13071 (subunit ND3) + x * 51783 (subunit N) [Schilling 2005]; 23933 Da (x * 8148 (subunit NDUFA1) + x * 10845 (subunit NDUFA2) + x * 11482 (subunit NDUFA3) + x * 13412 (subunit NDUFA5) + x * 15224 (subunit NDUFA6) + x * 12500 (subunit NDUFA7) + x * 21966 (subunit NDUFA8) + x * 38872 (subunit NDUFA9) + x * 36843 (subunit NDUFA10) + x * 10124 (subunit NDUFAB1) + x * 8454 (subunit NDUFB2) + x * 11267 (subunit NDUFB3) + x * 15064 (subunit NDUFB4) + x * 16870 (subunit NDUFB5) + x * 15638 (subunit NDUFB6) + x * 16568 (subunit NDUFB7) + x * 18851 (subunit NDUFB8) + x * 21396 (subunit NDUFB9) + x * 20859 (subunit NDUFB10) + x * 14359 (subunit NDUFC2) + x * 76860 (subunit NDUFS1) + x * 49244 (subunit NDUFS2) + x * 26452 (subunit NDUFS3) + x * 15215 (subunit NDUFS4) + x * 12700 (subunit NDUFS5) + x * 10598 (subunit NDUFS6) + x * 20248 (subunit NDUFS7) + x * 20406 (subunit NDUFS8) + x * 48583 (subunit NDUFV1) + x * 23933 (subunit NDUFV2) + x * 8238 (subunit NDUFV3) + x * 36133 (subunit ND 1) + x * 38653 (subunit ND 2) + x * 13071 (subunit ND3) + x * 51783 (subunit N) [Schilling 2005]; 26452 Da (x * 8148 (subunit NDUFA1) + x * 10845 (subunit NDUFA2) + x * 11482 (subunit NDUFA3) + x * 13412 (subunit NDUFA5) + x * 15224 (subunit NDUFA6) + x * 12500 (subunit NDUFA7) + x * 21966 (subunit NDUFA8) + x * 38872 (subunit NDUFA9) + x * 36843 (subunit NDUFA10) + x * 10124 (subunit NDUFAB1) + x * 8454 (subunit NDUFB2) + x * 11267 (subunit NDUFB3) + x * 15064 (subunit NDUFB4) + x * 16870 (subunit NDUFB5) + x * 15638 (subunit NDUFB6) + x * 16568 (subunit NDUFB7) + x * 18851 (subunit NDUFB8) + x * 21396 (subunit NDUFB9) + x * 20859 (subunit NDUFB10) + x * 14359 (subunit NDUFC2) + x * 76860 (subunit NDUFS1) + x * 49244 (subunit NDUFS2) + x * 26452 (subunit NDUFS3) + x * 15215 (subunit NDUFS4) + x * 12700 (subunit NDUFS5) + x * 10598 (subunit NDUFS6) + x * 20248 (subunit NDUFS7) + x * 20406 (subunit NDUFS8) + x * 48583 (subunit NDUFV1) + x * 23933 (subunit NDUFV2) + x * 8238 (subunit NDUFV3) + x * 36133 (subunit ND 1) + x * 38653 (subunit ND 2) + x * 13071 (subunit ND3) + x * 51783 (subunit N) [Schilling 2005]
Molecular weight in Rattus norvegicus: 36133 Da (x * 8148 (subunit NDUFA1) + x * 10845 (subunit NDUFA2) + x * 11482 (subunit NDUFA3) + x * 13412 (subunit NDUFA5) + x * 15224 (subunit NDUFA6) + x * 12500 (subunit NDUFA7) + x * 21966 (subunit NDUFA8) + x * 38872 (subunit NDUFA9) + x * 36843 (subunit NDUFA10) + x * 10124 (subunit NDUFAB1) + x * 8454 (subunit NDUFB2) + x * 11267 (subunit NDUFB3) + x * 15064 (subunit NDUFB4) + x * 16870 (subunit NDUFB5) + x * 15638 (subunit NDUFB6) + x * 16568 (subunit NDUFB7) + x * 18851 (subunit NDUFB8) + x * 21396 (subunit NDUFB9) + x * 20859 (subunit NDUFB10) + x * 14359 (subunit NDUFC2) + x * 76860 (subunit NDUFS1) + x * 49244 (subunit NDUFS2) + x * 26452 (subunit NDUFS3) + x * 15215 (subunit NDUFS4) + x * 12700 (subunit NDUFS5) + x * 10598 (subunit NDUFS6) + x * 20248 (subunit NDUFS7) + x * 20406 (subunit NDUFS8) + x * 48583 (subunit NDUFV1) + x * 23933 (subunit NDUFV2) + x * 8238 (subunit NDUFV3) + x * 36133 (subunit ND 1) + x * 38653 (subunit ND 2) + x * 13071 (subunit ND3) + x * 51783 (subunit N) [Schilling 2005]; 36843 Da (x * 8148 (subunit NDUFA1) + x * 10845 (subunit NDUFA2) + x * 11482 (subunit NDUFA3) + x * 13412 (subunit NDUFA5) + x * 15224 (subunit NDUFA6) + x * 12500 (subunit NDUFA7) + x * 21966 (subunit NDUFA8) + x * 38872 (subunit NDUFA9) + x * 36843 (subunit NDUFA10) + x * 10124 (subunit NDUFAB1) + x * 8454 (subunit NDUFB2) + x * 11267 (subunit NDUFB3) + x * 15064 (subunit NDUFB4) + x * 16870 (subunit NDUFB5) + x * 15638 (subunit NDUFB6) + x * 16568 (subunit NDUFB7) + x * 18851 (subunit NDUFB8) + x * 21396 (subunit NDUFB9) + x * 20859 (subunit NDUFB10) + x * 14359 (subunit NDUFC2) + x * 76860 (subunit NDUFS1) + x * 49244 (subunit NDUFS2) + x * 26452 (subunit NDUFS3) + x * 15215 (subunit NDUFS4) + x * 12700 (subunit NDUFS5) + x * 10598 (subunit NDUFS6) + x * 20248 (subunit NDUFS7) + x * 20406 (subunit NDUFS8) + x * 48583 (subunit NDUFV1) + x * 23933 (subunit NDUFV2) + x * 8238 (subunit NDUFV3) + x * 36133 (subunit ND 1) + x * 38653 (subunit ND 2) + x * 13071 (subunit ND3) + x * 51783 (subunit N) [Schilling 2005]; 38653 Da (x * 8148 (subunit NDUFA1) + x * 10845 (subunit NDUFA2) + x * 11482 (subunit NDUFA3) + x * 13412 (subunit NDUFA5) + x * 15224 (subunit NDUFA6) + x * 12500 (subunit NDUFA7) + x * 21966 (subunit NDUFA8) + x * 38872 (subunit NDUFA9) + x * 36843 (subunit NDUFA10) + x * 10124 (subunit NDUFAB1) + x * 8454 (subunit NDUFB2) + x * 11267 (subunit NDUFB3) + x * 15064 (subunit NDUFB4) + x * 16870 (subunit NDUFB5) + x * 15638 (subunit NDUFB6) + x * 16568 (subunit NDUFB7) + x * 18851 (subunit NDUFB8) + x * 21396 (subunit NDUFB9) + x * 20859 (subunit NDUFB10) + x * 14359 (subunit NDUFC2) + x * 76860 (subunit NDUFS1) + x * 49244 (subunit NDUFS2) + x * 26452 (subunit NDUFS3) + x * 15215 (subunit NDUFS4) + x * 12700 (subunit NDUFS5) + x * 10598 (subunit NDUFS6) + x * 20248 (subunit NDUFS7) + x * 20406 (subunit NDUFS8) + x * 48583 (subunit NDUFV1) + x * 23933 (subunit NDUFV2) + x * 8238 (subunit NDUFV3) + x * 36133 (subunit ND 1) + x * 38653 (subunit ND 2) + x * 13071 (subunit ND3) + x * 51783 (subunit N) [Schilling 2005]

Enzyme: EC 7.1.1.2: NADH:ubiquinone reductase (H+-translocating).

References:
[Kim 2002] Kim, C.; Crane, F.L.; Faulk, W.P.; Morre, D.J. Purification and characterization of a doxorubicin-inhibited NADH-quinone (NADH-ferricyanide) reductase from rat liver plasma membranes (2002), J. Biol. Chem., 277, 16441-16447.
[Shigemura 1993] Shigemura, T.; Kang, D.; Nagata-Kuno, K.; Takeshige, K.; Hamasaki, N. Characterization of NAD(P)H-dependent ubiquinone reductase activities in rat liver microsomes (1993), Biochim. Biophys. Acta, 1141, 213-220.
[Lambert 2004a] Lambert, A.J.; Brand, M.D. Superoxide production by NADH:ubiquinone oxidoreductase (complex I) depends on the pH gradient across the mitochondrial inner membrane (2004), Biochem. J., 382, 511-517.
[Lambert 2004b] Lambert, A.J.; Brand, M.D. Inhibitors of the quinone-binding site allow rapid superoxide production from mitochondrial NADH:ubiquinone oxidoreductase (complex I) (2004), J. Biol. Chem., 279, 39414-39420.
[Schilling 2005] Schilling, B.; Srinivas, B.M.M.; Row, R.H.; Murray, J.; Cusack, M.P.; Capaldi, R.A.; Freed, C.R.; Prasad, K.N.; Andersen, J.K.; Gibson, B.W. Rapid purification and mass spectrometric characterization of mitochondrial NADH dehydrogenase (complex I) from rodent brain and a dopaminergic neuronal cell line (2005), Mol. Cell. Proteomics, 4, 84-96.
[Gostimskaya 2006] Gostimskaya, I.S.; Cecchini, G.; Vinogradov, A.D. Topography and chemical reactivity of the active-inactive transition-sensitive SH-group in the mitochondrial NADH:ubiquinone oxidoreductase (Complex I) (2006), Biochim. Biophys. Acta, 1757, 1155-1161.
[Matsuzaki 2007] Matsuzaki, S.; Szweda, L.I. Inhibition of complex I by Ca2+ reduces electron transport activity and the rate of superoxide anion production in cardiac submitochondrial particles (2007), Biochemistry, 46, 1350-1357.
[Sgobbo 2007] Sgobbo, P.; Pacelli, C.; Grattagliano, I.; Villani, G.; Cocco, T. Carvedilol inhibits mitochondrial complex I and induces resistance to H2O2 -mediated oxidative insult in H9C2 myocardial cells (2007), Biochim. Biophys. Acta, 1767, 222-232.
[Lambert 2008] Lambert, A.J.; Buckingham, J.A.; Boysen, H.M.; Brand, M.D. Diphenyleneiodonium acutely inhibits reactive oxygen species production by mitochondrial complex I during reverse, but not forward electron transport (2008), Biochim. Biophys. Acta, 1777, 397-403.
[Folbergrova 2007] Folbergrova, J.; Jesina, P.; Drahota, Z.; Lisy, V.; Haugvicova, R.; Vojtiskova, A.; Houstek, J. Mitochondrial complex I inhibition in cerebral cortex of immature rats following homocysteic acid-induced seizures (2007), Exp. Neurol., 204, 597-609.
[Radeke 2007] Radeke, H.; Hanson, K.; Yalamanchili, P.; Hayes, M.; Zhang, Z.Q.; Azure, M.; Yu, M.; Guaraldi, M.; Kagan, M.; Robinson, S.; Casebier, D. Synthesis and biological evaluation of the mitochondrial complex 1 inhibitor 2-[4-(4-fluorobutyl)benzylsulfanyl]-3-methylchromene-4-one as a potential cardiac positron emission tomography tracer (2007), J. Med. Chem., 50, 4304-4315.
[Calabrese 2007] Calabrese, V.; Mancuso, C.; Ravagna, A.; Perluigi, M.; Cini, C.; De Marco, C.; Butterfield, D.A.; Stella, A.M. In vivo induction of heat shock proteins in the substantia nigra following L-DOPA administration is associated with increased activity of mitochondrial complex I and nitrosative stress in rats: regulation by glutathione redox state (2007), J. Neurochem., 101, 709-717.
[Yadava 2007] Yadava, N.; Nicholls, D.G. Spare respiratory capacity rather than oxidative stress regulates glutamate excitotoxicity after partial respiratory inhibition of mitochondrial complex I with rotenone (2007), J. Neurosci., 27, 7310-7317.
[Alvira 2007] Alvira, D.; Yeste-Velasco, M.; Folch, J.; Casadesus, G.; Smith, M.A.; Pallas, M.; Camins, A. Neuroprotective effects of caffeine against complex I inhibition-induced apoptosis are mediated by inhibition of the Atm/p53/E2F-1 path in cerebellar granule neurons (2007), J. Neurosci. Res., 85, 3079-3088.
[Munoz 2008] Munoz, J.; Fernandez-Irigoyen, J.; Santamaria, E.; Parbel, A.; Obeso, J.; Corrales, F.J. Mass spectrometric characterization of mitochondrial complex I NDUFA10 variants (2008), Proteomics, 8, 1898-1908.